EC 2.1.1.20: glycine N-methyltransferase (BRENDA) (part 2 of 2)
Reaction: S-adenosyl-L-methionine + glycine = S-adenosyl-L-homocysteine + sarcosine

Luka, Z.; Loukachevitch, L.V.; Wagner, C. Acetylation of N-terminal valine of glycine N-methyltransferase affects enzyme inhibition by folate (2008), Biochim. Biophys. Acta, 1784, 1342-1346.
Organisms: Rattus norvegicus
Natural substrates and products: major folate binding protein; S-adenosyl-L-methionine + glycine -> S-adenosyl-L-homocysteine + N-methylglycine (key enzyme for the regulation of the ratio of S-adenosylmethionine to S-adenosylhomocysteine; product: N-methylglycine = sarcosine)
Substrates and products: S-adenosyl-L-methionine + glycine -> S-adenosyl-L-homocysteine + N-methylglycine (product: N-methylglycine = sarcosine)
Inhibitors (-): 5-methyltetrahydrofolate monoglutamate (native N-acetylated form of the enzyme shows 50% inhibition at 0.05 mM while the recombinant non-acetylated form shows 50% inhibition at 1.89 mM); 5-Methyltetrahydrofolate pentaglutamate (native N-acetylated form of the enzyme shows 50% inhibition at 0.0013 mM while the recombinant non-acetylated form shows 50% inhibition at 0.59 mM)
KM: 1.2 mM for glycine (pH 7.5, 25°C, recombinant enzyme); 1.9 mM for glycine (pH 7.5, 25°C, native enzyme)
kcat: 0.7 s-1 for glycine (pH 7.5, 25°C, native enzyme); 51.9 s-1 for glycine (pH 7.5, 25°C, recombinant enzyme)
Source tissue: liver
Post-translational modification: acetylated protein (N-terminal valine of native GNMT is N-acetylated while in the recombinant enzyme it is not)
Molecular weight: 130000 Da (gel filtration)
pH optimum: 7.5 (assay pH)
Temperature optimum: 25 °C (assay temperature)
Cloning: expressed in Escherichia coli
Purification: native enzyme from rat liver and recombinant enzyme from Escherichia coli
Names used: GNMT

Martinez-Chantar, M.L.; Vazquez-Chantada, M.; Ariz, U.; Martinez, N.; Varela, M.; Luka, Z.; Capdevila, A.; Rodriguez, J.; Aransay, A.M.; Matthiesen, R.; Yang, H.; Calvisi, D.F.; Esteller, M.; Fraga, M.; Lu, S.C.; Wagner, C.; Mato, J.M. Loss of the glycine N-methyltransferase gene leads to steatosis and hepatocellular carcinoma in mice (2008), Hepatology, 47, 1191-1199.
Organisms: Mus musculus
Protein: male, construction of GNMT knockout mice
Natural substrates and products: major folate binding protein; S-adenosyl-L-methionine + glycine -> S-adenosyl-L-homocysteine + N-methylglycine (key enzyme for the regulation of the ratio of S-adenosylmethionine to S-adenosylhomocysteine; product: N-methylglycine = sarcosine)
Source tissue: liver (normal liver, not present in hepatocellular carcinoma); pancreas; prostate
Variants: construction of GNMT knockout mice, knockout mice have elevated serum aminotransferase, methionine, and S-adenosyl-L-methionine levels and develop liver steatosis, fibrosis, and hepatocellular carcinoma, loss of GNMT induces aberrant methylation of DNA and histones, resulting in epigenetic modulation of critical carcinogenic pathways, several Ras and JAK/STAT inhibitors are reduced in liver tumors of enzyme knockout mice
Names used: GNMT

Liu, S.; Li, Y.; Chen, Y.; Chiang, E.; Li, A.F.; Lee, Y.; Tsai, T.; Hsiao, M.; Huang, S.; Chen, Y.A. Glycine N-methyltransferase -/- mice develop chronic hepatitis and glycogen storage disease in the liver (2008), Hepatology, 47, 768-769.
Organisms: Mus musculus
Protein: construction of -/- and +/- knockout mutants
Natural substrates and products: major folate binding protein, involved in the regulation of the expression of S-adenosylhomocysteine hydrolase and formiminotransferase cyclodeaminase, binds benzo(a)pyrene and prevents DNA-adduct formation; S-adenosyl-L-methionine + glycine -> S-adenosyl-L-homocysteine + N-methylglycine (key enzyme for the regulation of the ratio of S-adenosylmethionine to S-adenosylhomocysteine, affects genetic stability by regulating DNA methylation and interacting with environmental carcinogens; product: N-methylglycine = sarcosine)
Source tissue: hepatocyte (higher expression level in female than in male mice); kidney; liver; not detected in brain
Variants: construction of -/- and +/- knockout mutants, Gnmt -/- mice show hepatomegaly, hypermethioninemia, and significantly higher levels of serum alanine aminotransferase and hepatic S-adenosylmethionine, down regulation of S-adenosylhomocysteine hydrolase and formiminotransferase cyclodeaminase, abnormally high glycogen accumulation in liver, hypoglycemia, increased serum cholesterol, and significantly lower numbers of white blood cells, neutrophils, and monocytes, some genes of gluconeogenesis enzyme significantly down regulated in Gnmt -/- mice
Names used: 4S polycyclic aromatic hydrocarbon binding protein; GNMT; Gnmt gene product

Huang, Y.C.; Chen, M.; Shyr, Y.M.; Su, C.H.; Chen, C.K.; Li, A.F.; Ho, D.M.; Chen, Y.M. Glycine N-methyltransferase is a favorable prognostic marker for human cholangiocarcinoma (2008), J. Gastroenterol. Hepatol., 23, 1384-1389.
Organisms: Homo sapiens
Protein: cholangiocarcinoma patients
Natural substrates and products: major folate binding protein; S-adenosyl-L-methionine + glycine -> S-adenosyl-L-homocysteine + N-methylglycine (key enzyme for the regulation of the ratio of S-adenosylmethionine to S-adenosylhomocysteine; product: N-methylglycine = sarcosine)
Localisation: cytoplasm (concentrated in the paranuclear region near the bile duct lumen)
Source tissue: bile duct (high expression in normal tissue, reduced expression in tumorous tissue, some tumor samples show no enzyme expression); cholangiocyte; liver (high expression in normal tissue, only 4% of hepatocellular carcinoma show GNMT expression)
Application: diagnostics (enzyme level suitable as prognostic marker for human cholangiocarcinoma and hepatocellular carcinoma)
Names used: GNMT

Luka, Z.; Pakhomova, S.; Luka, Y.; Newcomer, M.E.; Wagner, C. Destabilization of human glycine N-methyltransferase by H176N mutation (2007), Protein Sci., 16, 1957-1964.
Organisms: Homo sapiens
Protein: GNMT (Q14749) (normal enzyme and naturally occurring H176N mutation which is found in humans with hypermethioninaemia)
Natural substrates and products: major folate binding protein; S-adenosyl-L-methionine + glycine -> S-adenosyl-L-homocysteine + N-methylglycine (key enzyme for the regulation of the ratio of S-adenosylmethionine to S-adenosylhomocysteine; product: N-methylglycine = sarcosine)
Substrates and products: S-adenosyl-L-methionine + glycine -> S-adenosyl-L-homocysteine + N-methylglycine (product: N-methylglycine = sarcosine)
Variants: H176N (naturally occurring mutation, 25% less activity and highly reduced stability compared with the native enzyme, completely inactive at 2 M urea compared with 60% remaining activity of the wild type enzyme)
Subunits: tetramer (crystal structure analysis, in the presence of moderate (2-4 M) urea concentrations the tetrameric enzyme dissociates into compact monomers, higher concentrations of urea (7-8 M) promote complete denaturation of enzyme)
pH optimum: 8 (assay pH)
Temperature optimum: 25 °C (assay temperature)
Organic solvents: urea (H176N mutant completely inactive at 2 M urea compared with 60% remaining activity of the wild type enzyme)
Crystal structure: wild type and H176N mutant enzyme as cocrystals with a citrate molecule bound in the active site
Cloning: wild type and H176N mutant enzyme
Purification: recombinant enzymes
Names used: GNMT

Fang, X.; Dong, W.; Thornton, C.; Scheffler, B.; Willett, K.L. Benzo(a)pyrene induced glycine N-methyltransferase messenger RNA expression in Fundulus heteroclitus embryos (2010), Mar. Environ. Res., 69S1, S74-S76.
Organisms: Fundulus heteroclitus
Protein: D3GAN3
Source tissue: embryo (in unfertilized, 2 days postfertilization, and 3 days postfertilization embryos GNMT is constitutively higher than in 4, 7, 10 or 14 days postfertilization embryos)
Cloning: from adult liver
Names used: GNMT

Lee, C.M.; Shih, Y.P.; Wu, C.H.; Chen, Y.M. Characterization of the 5 regulatory region of the human glycine N-methyltransferase gene (2009), Gene, 443, 151-157.
Organisms: Homo sapiens
Substrates and products: S-adenosyl-L-methionine + glycine -> S-adenosyl-L-homocysteine + N-methylglycine
Expression: up-regulated (benzo[a]pyrene treatment of HepG2 cells (0.001 or 0.01 mM) induces GNMT expression)
Localisation: nucleus
Source tissue: HA22T/VGH cell; HEK-293A cell; Hep-G2 cell; HuH-6 cell
Application: medicine (glycine N-methyltransferase is a tumor susceptibility gene for both hepatocellular carcinoma and prostate cancer)
Names used: GNMT

Liao, Y.J.; Liu, S.P.; Lee, C.M.; Yen, C.H.; Chuang, P.C.; Chen, C.Y.; Tsai, T.F.; Huang, S.F.; Lee, Y.H.; Chen, Y.M. Characterization of a glycine N-methyltransferase gene knockout mouse model for hepatocellular carcinoma: Implications of the gender disparity in liver cancer susceptibility (2009), Int. J. Cancer, 124, 816-826.
Organisms: Mus musculus
Substrates and products: S-adenosyl-L-methionine + glycine -> S-adenosyl-L-homocysteine + N-methylglycine
Function: malfunction (Gnmt knockout mice develop hepatocellular carcinoma, hemangioma, dysplastic nodules, fatty nodules and lung metastasis, DNA methyltransferase activity is decreased in 11 weeks old Gnmt knockout mice, the MAPK pathway is activated in female Gnmt knockout mice)
Source tissue: hepatocellular carcinoma cell; liver
Application: medicine (GNMT is a tumor suppressor gene for liver cancer, and is associated with gender disparity in liver cancer susceptibility)
Names used: glycine methyltransferase; GNMT

Luka, Z.; Mudd, S.H.; Wagner, C. Glycine N-methyltransferase and regulation of S-adenosylmethionine levels (2009), J. Biol. Chem., 284, 22507-22511.
Organisms: Danio rerio, Homo sapiens, Mus musculus, Oryctolagus cuniculus, Sus scrofa, Rattus norvegicus
Protein: Gnmt (P13255) [Rattus norvegicus]
Substrates and products: S-adenosyl-L-methionine + glycine -> S-adenosyl-L-homocysteine + N-methylglycine [Mus musculus, Homo sapiens, Sus scrofa, Oryctolagus cuniculus, Danio rerio, Rattus norvegicus]
Activators (+): glucagon (GNMT activity is induced by glucagon) [Mus musculus, Homo sapiens, Sus scrofa, Oryctolagus cuniculus, Danio rerio, Rattus norvegicus]; Vitamin A (GNMT activity is induced by vitamin A) [Mus musculus, Homo sapiens, Sus scrofa, Oryctolagus cuniculus, Danio rerio, Rattus norvegicus]
Inhibitors (-): 5-Methyltetrahydrofolate pentaglutamate [Danio rerio, Homo sapiens, Mus musculus, Oryctolagus cuniculus, Rattus norvegicus, Sus scrofa]
IC50: 0.0013 mM for 5-Methyltetrahydrofolate pentaglutamate (native enzyme) [Rattus norvegicus]; 0.59 mM for 5-Methyltetrahydrofolate pentaglutamate (recombinant enzyme) [Rattus norvegicus]
Function: malfunction (Gnmt knockout mice develop fatty livers when they have increased S-adenosyl-L-methionine) [Mus musculus]; metabolism (GNMT is involved in both hepatic methyl group and one-carbon metabolism) [Mus musculus, Homo sapiens, Sus scrofa, Oryctolagus cuniculus, Danio rerio, Rattus norvegicus]; physiological function (GNMT plays a major role in maintaining normal S-adenosyl-L-methionine levels) [Mus musculus, Homo sapiens, Sus scrofa, Oryctolagus cuniculus, Rattus norvegicus]
Expression: down-regulated (GNMT expression is down-regulated or even completely blocked in liver and prostate tumor tissue) [Mus musculus, Homo sapiens, Sus scrofa, Oryctolagus cuniculus, Danio rerio, Rattus norvegicus]
Localisation: cytosol [Mus musculus, Homo sapiens, Sus scrofa, Oryctolagus cuniculus, Danio rerio, Rattus norvegicus]; nucleus (presence in liver nuclei) [Mus musculus, Homo sapiens, Sus scrofa, Oryctolagus cuniculus, Danio rerio, Rattus norvegicus]
Source tissue: cerebellar Purkinje cell [Mus musculus, Homo sapiens, Oryctolagus cuniculus, Rattus norvegicus]; cerebral cortical neuron [Mus musculus, Homo sapiens, Oryctolagus cuniculus, Rattus norvegicus]; intestinal mucosa [Mus musculus, Homo sapiens, Oryctolagus cuniculus, Rattus norvegicus]; liver [Mus musculus, Homo sapiens, Sus scrofa, Oryctolagus cuniculus, Danio rerio, Rattus norvegicus]; pancreas [Mus musculus, Homo sapiens, Sus scrofa, Oryctolagus cuniculus, Rattus norvegicus]; prostate gland [Mus musculus, Homo sapiens, Sus scrofa, Oryctolagus cuniculus, Rattus norvegicus]; renal proximal tubule [Mus musculus, Homo sapiens, Oryctolagus cuniculus, Rattus norvegicus]; submandibular gland [Mus musculus, Homo sapiens, Oryctolagus cuniculus, Rattus norvegicus]
Subunits: homotetramer (4 * 32500) [Mus musculus, Homo sapiens, Sus scrofa, Oryctolagus cuniculus, Danio rerio, Rattus norvegicus]
Molecular weight: 32500 Da (4 * 32500) [Mus musculus, Homo sapiens, Sus scrofa, Oryctolagus cuniculus, Danio rerio, Rattus norvegicus]; 130000 Da [Mus musculus, Homo sapiens, Sus scrofa, Oryctolagus cuniculus, Danio rerio, Rattus norvegicus]
pH optimum: 9 [Mus musculus, Homo sapiens, Sus scrofa, Oryctolagus cuniculus, Danio rerio, Rattus norvegicus]
Cloning: expressed in Escherichia coli [Rattus norvegicus]
Names used: glycine methyltransferase [Mus musculus, Homo sapiens, Sus scrofa, Oryctolagus cuniculus, Danio rerio, Rattus norvegicus]; GNMT [Mus musculus, Homo sapiens, Sus scrofa, Oryctolagus cuniculus, Danio rerio, Rattus norvegicus]

Yen, C.H.; Hung, J.H.; Ueng, Y.F.; Liu, S.P.; Chen, S.Y.; Liu, H.H.; Chou, T.Y.; Tsai, T.F.; Darbha, R.; Hsieh, L.L.; Chen, Y.M. Glycine N-methyltransferase affects the metabolism of aflatoxin B1 and blocks its carcinogenic effect (2009), Toxicol. Appl. Pharmacol., 235, 296-304.
Organisms: Homo sapiens
Substrates and products: S-adenosyl-L-methionine + glycine -> S-adenosyl-L-homocysteine + N-methylglycine
Function: physiological function (GNMT is a tumor suppressor for hepatocellular carcinoma cells and it exerts protective effects in hepatocytes via direct interaction with aflatoxin B1, resulting in reduced aflatoxin B1-DNA adducts formation and cell death)
Localisation: nucleus (GNMT is translocated into nuclei after aflatoxin B1 treatment)
Cloning: expressed in Mus musculus liver and kidney
Names used: GNMT

Luka, Z. Methyltetrahydrofolate in folate-binding protein glycine N-methyltransferase (2008), Vitam. Horm., 79, 325-345.
Organisms: Homo sapiens, Oryctolagus cuniculus, Rattus norvegicus, Mus musculus, Sus scrofa
Protein: Gnmt (Q9QXF8) [Mus musculus]; GNMT (Q29555) [Sus scrofa]
Substrates and products: GNMT is phosphorylated by cAMP-dependent protein kinase at Ser9, Ser71, Ser139, Ser182, and Ser241 [Mus musculus]; S-adenosyl-L-methionine + glycine -> S-adenosyl-L-homocysteine + N-methylglycine [Homo sapiens, Rattus norvegicus, Oryctolagus cuniculus, Mus musculus, Sus scrofa]
Inhibitors (-): 5-methyl-tetrahydrofolate [Homo sapiens, Mus musculus, Oryctolagus cuniculus, Rattus norvegicus, Sus scrofa]; 5-Methyltetrahydrofolate pentaglutamate (noncompetitive inhibitor with respect to substrates S-adenosyl-L-methionine and glycine) [Homo sapiens, Oryctolagus cuniculus, Rattus norvegicus, Sus scrofa]; 5-Methyltetrahydrofolate pentaglutamate (noncompetitive inhibitor regarding substrates S-adenosyl-L-methionine and glycine) [Mus musculus]
IC50: 0.001 mM for 5-Methyltetrahydrofolate pentaglutamate (at pH 9.0) [Rattus norvegicus]; 0.002 mM for 5-Methyltetrahydrofolate pentaglutamate (at pH 7.5) [Rattus norvegicus]
Localisation: cytosol [Homo sapiens, Rattus norvegicus, Oryctolagus cuniculus, Mus musculus, Sus scrofa]; nucleus [Homo sapiens, Rattus norvegicus, Oryctolagus cuniculus, Mus musculus, Sus scrofa]
Source tissue: hepatocellular carcinoma cell [Homo sapiens, Mus musculus]; kidney [Homo sapiens, Rattus norvegicus, Mus musculus, Sus scrofa]; liver [Homo sapiens, Rattus norvegicus, Oryctolagus cuniculus, Mus musculus, Sus scrofa]; no GNMT activity is detected in fetal liver, Novikoff hepatoma cells, Morris hepatoma cells, and Ehrlich ascites cells [Homo sapiens, Mus musculus]; pancreas [Homo sapiens, Rattus norvegicus, Mus musculus, Sus scrofa]
Post-translational modification: phosphoprotein (GNMT is phosphorylated by cAMP-dependent protein kinase at Ser9, Ser71, Ser139, Ser182, and Ser241) [Homo sapiens, Rattus norvegicus, Oryctolagus cuniculus, Sus scrofa]
Variants: H176N (the mutant activity decreases 25% regarding Vmax) [Homo sapiens]; L149P (the mutant is inactivated by 90%) [Homo sapiens]; N140S (the mutant possesses only traces of wild type activity) [Homo sapiens]
Subunits: homotetramer (4 * 32500) [Homo sapiens, Rattus norvegicus, Oryctolagus cuniculus, Mus musculus, Sus scrofa]
Molecular weight: 32500 Da (4 * 32500) [Homo sapiens, Rattus norvegicus, Oryctolagus cuniculus, Mus musculus, Sus scrofa]; 130000 Da [Homo sapiens, Rattus norvegicus, Oryctolagus cuniculus, Mus musculus, Sus scrofa]
pI: 6.4 [Rattus norvegicus]
Names used: GNMT [Homo sapiens, Rattus norvegicus, Oryctolagus cuniculus, Mus musculus, Sus scrofa]

Wang, Y.C.; Tang, F.Y.; Chen, S.Y.; Chen, Y.M.; Chiang, E.P. Glycine-N methyltransferase expression in HepG2 cells is involved in methyl group homeostasis by regulating transmethylation kinetics and DNA methylation (2011), J. Nutr., 141, 777-782.
Organisms: Homo sapiens
Function: physiological function (using HepG2 -/- cells and HepG2 cells overexpressing GNMT it is shown that GNMT in is involved in methyl group homeostasis by regulating transmethylation kinetics and DNA methylation)
Source tissue: Hep-G2 cell
Names used: glycine-N methyltransferase; GNMT

Song, Y.H.; Shiota, M.; Kuroiwa, K.; Naito, S.; Oda, Y. The important role of glycine N-methyltransferase in the carcinogenesis and progression of prostate cancer (2011), Mod. Pathol., 24, 1272-1280.
Organisms: Homo sapiens
Function: malfunction siRNA mediated GNMT knockdown results in an inhibition of proliferation, and induces G1 arrest and apoptosis in prostate cancer cell lines. Patients with high GNMT cytoplasmic expression showed significantly lower disease-free survival rates than patients with low expression
Source tissue: prostate gland cancer cell LNCaP cells and PC-3 cells
Application: medicine GNMT may represent a novel marker of malignant progression and poor prognosis in prostate cancer
Names used: glycine N-methyltransferase; GNMT

Yen, C.H.; Lu, Y.C.; Li, C.H.; Lee, C.M.; Chen, C.Y.; Cheng, M.Y.; Huang, S.F.; Chen, K.F.; Cheng, A.L.; Liao, L.Y.; Lee, Y.H.; Chen, Y.M. Functional characterization of glycine N-methyltransferase and its interactive protein DEPDC6/DEPTOR in hepatocellular carcinoma (2012), Mol. Med., 18, 286-296.
Organisms: Homo sapiens
Natural substrates and products: a mammalian target of rapamycin (mTOR) inhibitor (DEP domain containing MTOR-interacting protein [DEPDC6/DEPTOR]) is identified as a GNMT-binding protein by using yeast two-hybrid screening. The C-terminal half of GNMT interacts with the PSD-95/Dlg1/ZO-1 (PDZ) domain of DEPDC6/DEPTOR
Function: malfunction (overexpression of GNMT causes activation of mTOR/raptor downstream signaling and delays G2/M cell cycle progression, which altogether results in cellular senescence); physiological function (GNMT regulates hepatocellular growth in part through interacting with DEPDC6/DEPTOR and modulating mTOR/raptor signaling pathway)
Source tissue: kidney (kidney cDNA library is used)
Variants: DELTA171-295 (to map the interactive domain of GNMT plasmids containing different domains GNMT are constructed: The C-terminal 171-295 amino acid fragment of GNMT is identified as interactive domain)
Cloning: full-length human GNMT is used as the bait in a yeast two-hybrid screen system with a human kidney cDNA library
Names used: glycine N-methyltransferase; GNMT

Luka, Z.; Pakhomova, S.; Loukachevitch, L.; Newcomer, M.; Wagner, C. Differences in folate-protein interactions result in differing inhibition of native rat liver and recombinant glycine N-methyltransferase by 5-methyltetrahydrofolate (2012), Biochim. Biophys. Acta, 1824, 286-291.
Organisms: Rattus norvegicus
Protein: Gnmt (P13255)
Inhibitors (-): folate (the native rat liver GNMT contains an acetylated N-terminal valine and is inhibited much more efficiently compared to the recombinant protein)
Source tissue: liver
Crystal structure: native and recombinant protein, to 2.55 A resolution. The native rat liver GNMT contains an acetylated N-terminal valine and is inhibited much more efficiently compared to the recombinant protein. In the folate-GNMT complexes with the native enzyme, two folate molecules establish three and four hydrogen bonds with the protein. In the folate-recombinant GNMT complex only one hydrogen bond is established. This difference results in more effective inhibition by folate of the native liver GNMT activity compared to the recombinant enzyme
Cloning: expression in Escherichia coli
Names used: GNMT

Chou, W.Y.; Zhao, J.F.; Chen, Y.M.; Lee, K.I.; Su, K.H.; Shyue, S.K.; Lee, T.S. Role of glycine N-methyltransferase in experimental ulcerative colitis (2014), J. Gastroenterol. Hepatol., 29, 494-501.
Organisms: Mus musculus
Function: physiological function (mice with genetic deletion of GNMT show increased susceptibility to dextran sulfate sodium induction of colitis. Severe colonic inflammation, including increased crypt loss, leukocyte infiltration, and hemorrhage, are greater with dextran sulfate sodium treatment in GNMT?/? than wild-type mice. The expression of adhesion molecule and inflammatory mediators in the colon is significantly higher with dextran sulfate sodium treatment in GNMT?/? than wild-type mice. Loss of GNMT decreases cell apoptosis in colitis lesions with dextran sulfate sodium treatment)
Source tissue: colon (GNMT is expressed in the epithelium of the colon under normal conditions, and with dextran sulfate sodium treatment, its expression is predominant in infiltrated leukocytes of lesions); leukocyte (GNMT is expressed in the epithelium of the colon under normal conditions, and with dextran sulfate sodium treatment, its expression is predominant in infiltrated leukocytes of lesions)

Ottaviani, S.; Brooke, G.N.; OHanlon-Brown, C.; Waxman, J.; Ali, S.; Buluwela, L. Characterisation of the androgen regulation of glycine N-methyltransferase in prostate cancer cells (2013), J. Mol. Endocrinol., 51, 301-312.
Organisms: Homo sapiens
Expression: up-regulated (GNMT expression is stimulated by androgen in androgen receptor expressing cells, the stimulation occurs at the mRNA and protein levels. Androgen receptor binds to an androgen response element within the first exon of the GNMT gene in vitro and in vivo)
Source tissue: BPH-1 cell; DU-145 cell; LNCaP cell; LNCaP-C4 cell; LNCAP-C4-2B cell

Li, C.H.; Lin, M.H.; Chu, S.H.; Tu, P.H.; Fang, C.C.; Yen, C.H.; Liang, P.I.; Huang, J.C.; Su, Y.C.; Sytwu, H.K.; Chen, Y.M. Role of glycine N-methyltransferase in the regulation of T-cell responses in experimental autoimmune encephalomyelitis (2014), Mol. Med., 20, 684-696.
Organisms: Mus musculus
Protein: Gnmt (Q9QXF8)
Function: physiological function (experimental autoimmune encephalomyelitis severity is reduced significantly in Gnmt-/- mice. Gnmt-/- mice have significantly lower levels of mononuclear cell infiltration and demyelination than the wild-type mice. Expression levels of proinflammatory cytokines, including interferon-gamma and interleukin 17A, are much lower in the spinal cord of Gnmt-/- than in that of wild-type mice. Myelin oligodendrocyte glycoprotein-specific T-cell proliferation and induction of T-helper Th1 and Th17 cells are markedly suppressed in myelin oligodendrocyte glycoprotein-induced Gnmt-/- mice. The number of regulatory T cells is significantly increased in these mice)

DebRoy, S.; Kramarenko, I.I.; Ghose, S.; Oleinik, N.V.; Krupenko, S.A.; Krupenko, N.I. A novel tumor suppressor function of glycine N-methyltransferase is independent of its catalytic activity but requires nuclear localization (2013), PLoS ONE, 8, e70062.
Organisms: Homo sapiens
Localisation: cytoplasm (main localization); nucleus (partial)
Application: medicine (GNMT is strongly downregulated in human cancers and is undetectable in cancer cell lines while the transient expression of the protein in cancer cells induces apoptosis and results in the activation of ERK1/2. The antiproliferative effect of GNMT can be partially reversed by treatment with the pancaspase inhibitor zVAD-fmk but not by supplementation with high folate or SAM. GNMT exerts the suppressor effect primarily in cells originated from malignant tumors. High levels of GNMT, detected in regenerating liver and in NIH3T3 mouse fibroblasts, do not produce cytotoxic effects. GNMT, a predominantly cytoplasmic protein, is translocated into nuclei upon transfection of cancer cells. The induction of apoptosis is associated with the GNMT nuclear localization but is independent of its catalytic activity or folate binding)

Tain, L.S.; Jain, C.; Nespital, T.; Froehlich, J.; Hinze, Y.; Groenke, S.; Partridge, L. Longevity in response to lowered insulin signaling requires glycine N-methyltransferase-dependent spermidine production (2019), Aging Cell, 19, e13043 .
Organisms: Drosophila melanogaster, Mus musculus
Protein: Gnmt (Q9VG42) [Drosophila melanogaster]; Gnmt (Q9QXF8) [Mus musculus]
Function: physiological function (in the liver of liver-specific IRS1 KO mice, expression of GNMT is increased) [Mus musculus]; physiological function (reduced insulin/IGF signaling activity modulates methionine metabolism, through tissue-specific regulation of glycine N-methyltransferase Gnmt. This regulation is required for full insulin/IGF signaling-mediated longevity. Fat body-specific expression of Gnmt is sufficient to extend lifespan. Reducing insulin/IGF signaling activity leads to a Gnmt-dependent increase in spermidine levels. Both spermidine treatment and reduced insulin/IGF signaling activity are sufficient to extend the lifespan of Drosophila, but only in the presence of Gnmt) [Drosophila melanogaster]
Source tissue: liver [Mus musculus]

Zhang, J.; Klinman, J.P. Convergent mechanistic features between the structurally diverse N- and O-methyltransferases glycine N-methyltransferase and catechol O-methyltransferase (2016), J. Am. Chem. Soc., 138, 9158-9165 .
Organisms: Rattus norvegicus
Protein: Gnmt (P13255)
Substrates and products: kinetic isotope effects at the transferred methyl group implicate a compaction effect that is conferred by the protein structure; S-adenosyl-L-methionine + glycine -> S-adenosyl-L-homocysteine + sarcosine
KM: 0.108 mM for S-adenosyl-L-methionine (wild-type, pH 7.4, 37°C); 0.174 mM for S-adenosyl-L-methionine (mutant Y21F, pH 7.4, 37°C); 0.539 mM for S-adenosyl-L-methionine (mutant Y21A, pH 7.4, 37°C); 0.582 mM for S-adenosyl-L-methionine (mutant Y21V, pH 7.4, 37°C); 0.696 mM for S-adenosyl-L-methionine (mutant Y21G, pH 7.4, 37°C); 0.803 mM for S-adenosyl-L-methionine (mutant Y21S, pH 7.4, 37°C); 1.1 mM for glycine (wild-type, pH 7.4, 37°C); 1.136 mM for S-adenosyl-L-methionine (mutant Y21T, pH 7.4, 37°C); 1.7 mM for glycine (mutant Y21F, pH 7.4, 37°C); 2-3.4 mM for glycine (mutant Y21S, pH 7.4, 37°C); 22.9 mM for glycine (mutant Y21T, pH 7.4, 37°C); 26.6 mM for glycine (mutant Y21A, pH 7.4, 37°C); 33.6 mM for glycine (mutant Y21G, pH 7.4, 37°C); 38.8 mM for glycine (mutant Y21V, pH 7.4, 37°C)
kcat: 0.0097 s-1 for S-adenosyl-L-methionine (mutant Y21V, pH 7.4, 37°C); 0.0098 s-1 for S-adenosyl-L-methionine (mutant Y21A, pH 7.4, 37°C); 0.0108 s-1 for S-adenosyl-L-methionine (mutant Y21S, pH 7.4, 37°C); 0.0135 s-1 for S-adenosyl-L-methionine (mutant Y21T, pH 7.4, 37°C); 0.0155 s-1 for S-adenosyl-L-methionine (mutant Y21G, pH 7.4, 37°C); 0.42 s-1 for S-adenosyl-L-methionine (mutant Y21F, pH 7.4, 37°C); 2.908 s-1 for S-adenosyl-L-methionine (wild-type, pH 7.4, 37°C)
kcat/KM: 0.0003 mM-1 s-1 for glycine (mutant Y21V, pH 7.4, 37°C); 0.0004 mM-1 s-1 for glycine (mutant Y21A, pH 7.4, 37°C); 0.0005 mM-1 s-1 for glycine (mutant Y21G, pH 7.4, 37°C); 0.0005 mM-1 s-1 for glycine (mutant Y21S, pH 7.4, 37°C); 0.0006 mM-1 s-1 for glycine (mutant Y21T, pH 7.4, 37°C); 0.012 mM-1 s-1 for S-adenosyl-L-methionine (mutant Y21T, pH 7.4, 37°C); 0.014 mM-1 s-1 for S-adenosyl-L-methionine (mutant Y21S, pH 7.4, 37°C); 0.017 mM-1 s-1 for S-adenosyl-L-methionine (mutant Y21V, pH 7.4, 37°C); 0.018 mM-1 s-1 for S-adenosyl-L-methionine (mutant Y21A, pH 7.4, 37°C); 0.022 mM-1 s-1 for S-adenosyl-L-methionine (mutant Y21G, pH 7.4, 37°C); 0.248 mM-1 s-1 for glycine (mutant Y21F, pH 7.4, 37°C); 2.409 mM-1 s-1 for S-adenosyl-L-methionine (mutant Y21F, pH 7.4, 37°C); 2.616 mM-1 s-1 for glycine (wild-type, pH 7.4, 37°C); 26.935 mM-1 s-1 for S-adenosyl-L-methionine (wild-type, pH 7.4, 37°C)
Variants: Y21A (mutant yields the same magnitude of binary isotope effect as wild-type); Y21F (mutant yields the same magnitude of binary isotope effect as wild-type); Y21G (mutant yields the same magnitude of binary isotope effect as wild-type); Y21S (mutant yields the same magnitude of binary isotope effect as wild-type); Y21T (mutant yields the same magnitude of binary isotope effect as wild-type); Y21V (mutant yields the same magnitude of binary isotope effect as wild-type)
Cloning: expression in Escherichia coli

Wang, Y.; Wu, M.; Lin, Y.; Tang, F.; Ko, H.; Chiang, E. Regulation of folate-mediated one-carbon metabolism by glycine N-methyltransferase (GNMT) and methylenetetrahydrofolate reductase (MTHFR) (2015), J. Nutr. Sci. Vitaminol., 61, S148-S150 .
Organisms: Mus musculus
Protein: Gnmt (Q9QXF8)
Function: physiological function (GNMT affects transmethylation kinetics and S-adenosylmethionine synthesis, and facilitates the conservation of methyl groups by limiting homocysteine remethylation fluxes. Restoring GNMT assists methylfolate-dependent reactions and ameliorates the consequences of folate depletion. GNMT expression in vivo improves folate retention and bioavailability in the liver. Loss of GNMT impairs nucleotide biosynthesis. Over-expression of GNMT enhances nucleotide biosynthesis and improves DNA integrity by reducing uracil misincorporation in DNA both in vitro and in vivo)
Names used: GNMT